Candidate Homo sapiens genes, from OCR of the figure and alias matching: ARC, STIM1, RB1, MYC, JUN, FOS, ORAI1

Caption: The role of key components of the Ca2+signalling machinery in the control of cell proliferation and the cell cycle. Ca2+ entry through store-operated Ca2+ channels (SOCE; consisting of endoplasmic reticulum (ER) stromal interacting molecule (STIM)1 and Orai1), arachidonate-regulated Ca2+ channels (ARC; consisting of plasma membrane STIM1 and Orai1/Orai3 heteropentamers), transient receptor potential channel (TRPC)6, TRPV6, and the non-SOCE (plasma membrane secretory pathway ATPase (SPCA)-regulated Orai1) have all been implicated to regulate cell proliferation. Specific spatiotemporal patterns of Ca2+ signals can differentially regulate gene transcription (via calcineurin/nuclear factor of activated T cells (NFAT), CAMKII/cAMP response element-binding protein (CREB), immediate early genes (Jun, Myc, and Fos)), and the Ras/ERK signalling pathway. Localised Ca2+ entry can specifically activate the Ras guanine exchange factor (Ras-GEF), Ras-GRF, which converts the inactive Ras-guanosine diphoshpate (Ras-GDP) to the activate Ras-guanosine triphoshpate (Ras-GTP). Moreover, the amplitude of Ca2+ signals can specifically activate CAPRI and the frequency of Ca2+ oscillations can specifically activate RASAL, both of which are Ras guanine activating proteins (Ras-GAPs) that inactivate Ras-GTP. Ca2+ also has an important role in the control of the cell cycle and centrosome cycle. Specifically, Ca2+-dependent activation of retinoblastoma-1 (RB1) regulates G1/S phase transition, CaMKII regulates G2/M phase transition, and CREB and NFAT can regulate M/G1 transition. Additional abbreviations include EGFR, epidermal growth factor receptor; PI3K, phosphinositide-3 kinase; PKB, protein kinase-B; MAPK, mitogen-activated kinase; cell cycle phases: G1 and G2, gap; S, synthesis; M, mitosis.
Paper: Targeting the Calcium Signalling Machinery in Cancer. Jason I. E. Bruce, et al. Cancers (Basel). 2020 Sep;12(9):2351. PMC7565467, F2
Pathway figure: Key components of the Ca2+signalling machinery in the control of cell proliferation and the cell cycle
